Regulon: ARF8 regulon
Species: Arabidopsis thaliana
Database: ATRM (Arabidopsis Transcriptional Regulatory Map)
Regulator gene: AT5G37020, auxin response factor 8

Activated targets (3):
- GH3.17 (AT1G28130), Auxin-responsive GH3 family protein: PMID 16598073, 15469491
- DAD1 (AT2G44810), alpha/beta-Hydrolases superfamily protein: PMID 20007966
- DFL1 (AT5G54510), Auxin-responsive GH3 family protein: PMID 16598073, 15469491
